BMS201038
Homo sapiens, Comparative Toxicogenomics Database, MeSH C473731

BMS201038 results in decreased secretion of protein:
- APOB (PMID 32535746)

Effects on cell and tissue processes:
- BMS201038 results in increased apoptotic process, in Liver, Cell Line (PMID 37046073)
- BMS201038 affects regulation of mitochondrial membrane potential, in Liver, Cell Line, Mitochondria (PMID 37046073)
